NPDC1: pathway-derived functional interactions
Reactome functional interaction network. Organism: Homo sapiens.

NPDC1 is functionally linked, without direction, to [same complex, shared input] PILRA.